Regulated operon: yycA
Species: Bacillus subtilis 168
Database: DBTBS 4.1

Genes
Genes Synonyms Direction Genome position Function COG ID
yycA
+ 4161103..4163160 COG1807M

Operon evidence: Genome analysis
Reference: Ogura M, et al. (2010)

Promoters

Binding factor Regulation Location Absolute position Binding seq.(cis-element) Experimental evidence
YclJ Positive -80:-30 4161023..4161073 TTCTTTGAATATTTATGGTTTATTCATAAGTTTTTCATATTTGTTTTTTAC Ogura M, et al. (2010): HM GS OV

Terminator

Terminator sequence Absolute position Position from stop codon Free energy [kcal/mol] Downstream of
CTCGTGGAATAAAAAAAGAGGCTTGGATGAATCCAAGCCTCTTTTCTATTAAGCTT
                 >>>>>>>>>>    <<<<<<<<<<
4163166..4163189
6..29
-19.4
yycA
